Relations of Homo sapiens MIR4669 in Comparative Toxicogenomics Database, through Pathway Commons

MIR4669 is affected by doxorubicin [PMID 26842497].